Possible Homo sapiens genes, matched automatically to the figure's text: DDR1, MME, THOP1, LINC00273, TOP1, TOP1MT, TOP3A, TOP3B, TOP2A, TOP2B, ACE2, ACE, CMA1

Caption: Alternative angiotensin metabolic pathway. Renin cleaves angiotensinogen to angiotensin I (AngI). This is then converted to angiotensin II (AngII) by angiotensin-converting enzyme (ACE). Angiotensin-(1-7) is created from AngI through the endopeptidases neprilysin (NEP) and thimet oligopeptidase (TOP) and AngII conversion via ACE2. Creating angiotensin-(1-7) leads to vasodilation, a decrease in fibrosis, inflammation, and increased nitric oxide levels. Angiotensin II can be created through tissue chymase via an intermediate metabolite angiotensin-(1-12). The dotted lines represent alternative metabolic pathways
Paper: Angiotensin II as a Vasopressor for Perioperative Hypotension in Solid Organ Transplant. Scott T. Benken, et al. Biomedicines. 2024 Aug;12(8). PMC11351893, F3
Pathway figure: Alternative angiotensin metabolic pathway
